# RRAGB
Organism: Homo sapiens
Identifier: Q5VZM2
Protein name: Ras-related GTP-binding protein B

Regulation collected from pathway and interaction resources:
- DEPDC5+NPRL2+NPRL3 complex inhibits RRAGB [SIGNOR; PMID 23723238]
- Signalling regulators without a cited paper, each inhibits RRAGB: NPR2, NPRL2, RNF152, SKP2 [KEGG]
- Binding partners, no direction known: RRAGC [HINT, HPRD, IntAct, SPIKE, Wang; PMID 11073942, 20381137, 22424946, 24337580, 25561175, 25567906, 33961781, 17145710]; RRAGD [HINT, HPRD, InnateDB, IntAct, KEGG, SPIKE, Wang; PMID 11073942, 18497260, 20381137, 22424946, 33961781, 17145710]; SLC38A9 [HINT, IntAct; PMID 25561175, 25567906]

Intercellular roles and location: intracellular